enabled by HRQ1 Scer
GO-CAM causal activity model. Organism: Saccharomyces cerevisiae S288C.

Activities:
1. enzyme activator activity, enabled by HRQ1 [PMID 32371399]
   input: PSO2 [PMID 32371399]
   part of: interstrand cross-link repair [PMID 32371399]
2. telomeric repeat DNA binding, enabled by HRQ1 [PMID 24440721, PMID 30068549]
   part of: regulation of telomere maintenance [PMID 24440721]
3. single-stranded DNA binding, enabled by HRQ1 [PMID 24440721]
   part of: telomere assembly [PMID 24440721]
4. 3'-5' DNA helicase activity, enabled by HRQ1 [PMID 28385527]
Other statements:
- 3'-5' DNA helicase activity
- HRQ1

Gene products: HRQ1, PSO2